CALU (Homo sapiens): relations recorded in Comparative Toxicogenomics Database
This database curates links between chemicals and genes. Its gene-to-gene pairs are inferred by rule, often only because both genes are linked to the same chemical, so the cited papers may not show a direct effect.

CALU has its expression controlled by TGFB1 [PMID 30165855].
CALU has its state changed by AGL [PMID 24700805, 24802182]; AHR [PMID 8738555, 24802182]; DEK [PMID 24802182, 28558019]; ESR1 [PMID 24802182, 31520823]; FAM66C [PMID 24802182, 34418280]; FGF21 [PMID 15902306, 24802182]; G3BP1 [PMID 24802182, 35945655]; HNF1B [PMID 24802182, 32623698]; IGF1 [PMID 24802182, 29330302]; INS [PMID 3511099, 7956951, 8725009, 8895337, 9589670, 11162573 and 20 more]; KCND2 [PMID 24802182, 34418280]; LPL [PMID 20628023, 24802182]; MIR23B [PMID 24802182, 34418280]; NAT2 [PMID 24802182]; NR0B2 [PMID 22062806, 24802182]; NR1I2 [PMID 24204015, 24802182, 26616219]; NUPR1 [PMID 16822955, 24802182]; OGA; PKM [PMID 22574221, 24802182]; PON2 [PMID 16185677, 24802182]; PPARA [PMID 20404010, 24802182]; PPARG [PMID 24802182, 32623698]; RBP4 [PMID 24802182, 31228551]; RETN [PMID 14671216, 24802182]; RNASEL [PMID 24651439, 24802182].
CALU has its state changed by SGK2 [PMID 24204015, 24802182]; SLC2A1 [PMID 21265952, 23615963, 24802182]; SLC5A1 [PMID 23927891, 24802182]; TNF [PMID 7956951, 20943792, 24802182]; YWHAZ [PMID 24802182, 35945655].
CALU is affected by 17beta-estradiol [PMID 30165855]; 17beta-hydroxy-5alpha-androstan-3-one [PMID 29581250]; 2,2',4,4'-Tetrabromodiphenyl ether [PMID 23146750]; Bisphenol B [PMID 34186270]; CGP 52608 [PMID 28238834]; Dithiothreitol [PMID 21692457]; Enterolactone [PMID 19167446]; FR900359 [PMID 37730182]; Glucose [PMID 24802182]; N(alpha)-methyl-L-tryptophan [PMID 31054353]; Resveratrol [PMID 23557933, 24802182]; Selenium [PMID 19244175]; Vincristine [PMID 23649840]; Vitamin E [PMID 19244175]; all-trans-retinoic acid [PMID 33167477]; aristolochic acid A [PMID 33212167]; atrazine [PMID 22378314]; azaspiracid [PMID 28939011]; benzatropine [PMID 34122009]; benzo[a]pyrene diol epoxide I [PMID 20018196]; bisphenol A [PMID 33670352, 34186270, 34947998, 37567409]; caffeine [PMID 11793227, 35688186]; chloropicrin [PMID 26352163]; clozapine [PMID 34122009]; cobalt dichloride [PMID 19376846].
CALU is affected by copper(II) oxide [PMID 25470785]; coumestrol [PMID 19167446]; cyclosporin A [PMID 20106945, 25562108, 27989131]; deguelin [PMID 33512557]; doxorubicin [PMID 29803840]; enzyme inhibitor [PMID 23301498]; ethyl methanesulfonate [PMID 23649840]; formaldehyde [PMID 23649840]; fragrance [PMID 24768652]; gold molecular entity [PMID 34973136]; hydrogen peroxide [PMID 20044591]; ivermectin [PMID 32959892]; methyl methanesulfonate [PMID 23649840]; methylmercury chloride [PMID 28001369]; nickel atom [PMID 24768652, 25583101]; ozone [PMID 35430440]; paracetamol [PMID 11793227]; perfluorooctanoic acid [PMID 26879310, 28126411]; phenol [PMID 17547211]; ribonucleotide; temozolomide [PMID 31758290]; tert-butyl hydroperoxide [PMID 15336504]; tetrahydropalmatine [PMID 20109541]; thapsigargin [PMID 21692457, 22378314, 35544339]; thioacetamide [PMID 11793227].
CALU is affected by trichostatin A [PMID 24935251]; tunicamycin [PMID 22378314]; valproic acid [PMID 25979313, 28001369].
CALU is in a complex with RORA.